3-dehydroquinate dehydratase (gene AROD, UniProt Q8DYU4, HMDBP12855); also called 3-dehydroquinase, Type I DHQase, Type I dehydroquinase, DHQ1

Organism: Streptococcus agalactiae 2603V/R
EC: 4.2.1.10
Specific function: Involved in the third step of the chorismate pathway, which leads to the biosynthesis of aromatic amino acids. Catalyzes the cis-dehydration of 3-dehydroquinate (DHQ) and introduces the first double bond of the aromatic ring to yield 3-dehydroshikimate.
Domains: DHquinase_I (PF01487)

Pathways
Biosynthesis of amino acids (map01230); Biosynthesis of secondary metabolites (map01110); chorismate biosynthesis; Phenylalanine, tyrosine and tryptophan biosynthesis (map00400)

Associated metabolites
D-Erythrose

Gene Ontology
Biological process: cellular amino acid biosynthetic process; aromatic amino acid family biosynthetic process; chorismate biosynthetic process
Molecular function: 3-dehydroquinate dehydratase activity

References
PMID 12200547